Plag1 (MGI:MGI:1891916)
Organism: Mus musculus
Type: Gene Ontology causal activity model

Annotated activities:
- Plag1 acts causally upstream of or within organ growth (occurs in seminal vesicle) [mutant phenotype: PMID 15606491]
- Plag1 acts causally upstream of or within prostate gland growth (occurs in prostate gland) [mutant phenotype: PMID 15606491]
- Plag1 acts causally upstream of or within gland morphogenesis [mutant phenotype: PMID 15606491]
- Plag1 acts causally upstream of or within multicellular organism growth [mutant phenotype: PMID 15606491]